probable transporter (PA3963); also called yiiP

Organism: Pseudomonas aeruginosa PAO1
Location: Cytoplasmic Membrane
General function: transmembrane transport, cation transport
Specific function: cation transmembrane transporter activity

Gene Ontology:
Component: integral component of membrane
Function: cation transmembrane transporter activity
Process: transmembrane transport; cation transport